microRNA: hsa-miR-5586-3p
Species: Mus musculus
Database: miRTarBase
Content: experimentally tested microRNA to target interactions; genes are those of the organism named

Weak evidence from HITS-CLIP聽, PMID 24038734 (1):
Serpine1
